Curated chemical-gene interactions, Comparative Toxicogenomics Database
Organism: Chlorocebus aethiops

Effects on cell and tissue processes:
- the compound results in decreased cell population proliferation, in COS Cells (PMID 7656239)

Compound: N,N'-bis(3-(ethylamino)propyl)-1,7-heptanediamine (MeSH C066203)
